Curated chemical-gene interactions, Comparative Toxicogenomics Database
Organism: Xenopus laevis

Interactions in context:
- the compound inhibits the reaction [[6-fluorotestosterone co-treated with Norgestrel] binds to and results in increased activity of AR.L protein] (PMID 33049310)
- the compound binds to and results in increased activity of ESR1.L protein (PMID 33049310)
- the compound binds to and results in increased activity of ESR2.L protein (PMID 33049310)

Effects on cell and tissue processes:
- the compound affects digestive tract morphogenesis, in Embryo, Nonmammalian, Intestines (PMID 38369735)

Compound: Diuron (MeSH D004237)
